Cysteine and methionine metabolism in Saccharomyces cerevisiae S288C
Subsystem of Smallbone2013 - Yeast metabolic model with modular rate law (BioModels BIOMD0000000472), a genome-scale metabolic model of Saccharomyces cerevisiae S288C. It holds 10 reactions.
The model assigns no subsystems; reactions are grouped by the KEGG pathway of their KEGG reaction, so a group may be only a fragment of its pathway.

reaction | equation | compartment | EC | gene rule | PMID
adenosylhomocysteinase | S-adenosyl-L-homocysteine <=> adenosine + L-homocysteine | cell | - | - | -
cystathionine beta-synthase | L-homocysteine + L-serine <=> L-cystathionine | cell | - | - | -
cystathionine gamma-synthase | L-cysteine + O-acetyl-L-homoserine <=> acetate + L-cystathionine | cell | - | - | -
O-acetylhomoserine (thiol)-lyase | hydrogen sulfide + O-acetyl-L-homoserine <=> acetate + L-homocysteine | cell | - | - | -
methionine synthase | 5-methyltetrahydrofolate + L-homocysteine <=> L-methionine + THF | cell | - | - | -
methionine adenosyltransferase | ATP + L-methionine <=> diphosphate + phosphate + S-adenosyl-L-methionine | cell | - | - | -
aspartate kinase | ATP + L-aspartate <=> 4-phospho-L-aspartate + ADP | cell | - | - | -
aspartate-semialdehyde dehydrogenase | 4-phospho-L-aspartate + NADPH <=> L-aspartate 4-semialdehyde + NADP(+) + phosphate | cell | - | - | -
homoserine dehydrogenase (NADP) | L-aspartate 4-semialdehyde + NADPH <=> L-homoserine + NADP(+) | cell | - | - | -
homoserine O-trans-acetylase | acetyl-CoA + L-homoserine <=> CoA + O-acetyl-L-homoserine | cell | - | - | -